Caption: Fatty acid synthesis and degradation cycles have been depicted with blue and orange arrows, respectively. Regulatory proteins have been shown in dotted box in green and red color denoting activation and repression, respectively. Genes that have been overexpressed in this study have been denoted with green upward arrow, while genes that have been deleted are shown along with red cross. Abbreviations: TesAT—thioesterase of Anaerococcus tetradius; TesBT–thioesterase of Bacteroides thetaiotaomicron; TesBF—thioesterase of Bryantella formatexigens; Acc*—acetyl-CoA carboxylase of Corynebacterium glutamicum; FabD–malonyl CoA-ACP transacylase; FabH - β- ketoacyl-ACP synthase III; FabG - β-ketoacyl-ACP reductase; FabA and FabZ - β-hydroxyacyl-ACP dehydratase; FabI—enoyl-ACP reductase; FabB - β-ketoacyl-ACP synthase I; FadD—fatty acyl-CoA synthetase; FadE—acyl CoA dehydrogenase; FabR–transcriptional repressor of FASII; FadR–transcriptional enhancer of FASII and repressor of β-oxidation.
Paper: Engineered Production of Short Chain Fatty Acid in Escherichia coli Using Fatty Acid Synthesis Pathway. Kamran Jawed, et al. PLoS One. 2016;11(7):e0160035. PMC4965127, F1
Pathway figure: Engineered Production of Short Chain Fatty Acid in Escherichia coli Using Fatty Acid Synthesis Pathway
